# GTPase-activating protein BEM2/IPL2 (BEM2, UniProt P39960)

Organism: Saccharomyces cerevisiae S288C

## Regulation
GTPase-activating protein BEM2/IPL2 inhibits (-) GTP-binding protein RHO1
Cell division control protein 24 CDC 24 activates (+) GTPase-activating protein BEM2/IPL2
Cell division control protein 42 activates (+) GTPase-activating protein BEM2/IPL2
Serine/threonine-protein kinase STE20 activates (+) GTPase-activating protein BEM2/IPL2

## Function
Rho GTPase activating protein (RhoGAP); involved in the control of cytoskeleton organization and cellular morphogenesis; required for bud emergence; potential GAP for Rho4p. - Yeast Genome